MNXR201522: reaction in the MetaNetX namespace

Reaction: 2-deoxy-alpha-D-ribose 1,5-bisphosphate (MNXM1107189) + H(+) (MNXM1) + (2R)-3-phosphoglycerate (MNXM727604) = 2-deoxy-alpha-D-ribose 1-phosphate (MNXM1108138) + (2R)-3-phospho-glyceroyl phosphate (MNXM1364464)
Mass and charge balanced.
Compounds:
- 2-deoxy-alpha-D-ribose 1,5-bisphosphate (MNXM1107189; chebi:190126), C5H8O10P2, charge -4, SMILES O=P([O-])([O-])OC[C@H]1O[C@H](OP(=O)([O-])[O-])C[C@@H]1O
- H(+) (MNXM1; mnx:PROTON), H, charge 1, SMILES [H+]
- (2R)-3-phosphoglycerate (MNXM727604; chebi:58272), C3H4O7P, charge -3, SMILES O=C([O-])[C@H](O)COP(=O)([O-])[O-]
- 2-deoxy-alpha-D-ribose 1-phosphate (MNXM1108138; chebi:57259), C5H9O7P, charge -2, SMILES O=P([O-])([O-])O[C@@H]1C[C@H](O)[C@@H](CO)O1
- (2R)-3-phospho-glyceroyl phosphate (MNXM1364464; chebi:57604), C3H4O10P2, charge -4, SMILES O=C(OP(=O)([O-])[O-])[C@H](O)COP(=O)([O-])[O-]

The same reaction in each source database:
- Rhea 70903: 2-deoxy-alpha-D-ribose 1-phosphate + (2R)-3-phospho-glyceroyl phosphate = 2-deoxy-alpha-D-ribose 1,5-bisphosphate + (2R)-3-phosphoglycerate + H(+)
